Organism: Bos taurus
Type: enzyme
General function: Energy production and conversion
Specific function: Core subunit of the mitochondrial membrane respiratory chain NADH dehydrogenase (Complex I) that is believed to belong to the minimal assembly required for catalysis. Complex I functions in the transfer of electrons from NADH to the respiratory chain. The immediate electron acceptor for the enzyme is believed to be ubiquinone.

## Associated metabolites
Ubiquinol; QH2; NADH; Ubiquinone; Ubiquinol-6

Protein: NADH-ubiquinone oxidoreductase chain 5 (gene ND5, UniProt Q45LG6, BMDBP00271)